Possible Homo sapiens genes, matched automatically to the figure's text: TNF, RELA, SOD2, VEGFA, MPO, CHUK

Caption: KEGG pathway enrichment analysis of top 20 genes. (A) Compound-targets-pathways-disease network: blue node is AS-IV. (B) Yellow node is hypertensive heart disease; green nodes represent 20 genes; red nodes represent seven potential signaling pathways; these lines indicate the interactions between them.
Paper: The Mechanism Actions of Astragaloside IV Prevents the Progression of Hypertensive Heart Disease Based on Network Pharmacology and Experimental Pharmacology. Haoran Jing, et al. Front Pharmacol. 2021;12:755653. PMC8602690, F2
Pathway figure: Mechanism Actions of Astragaloside IV Prevents the Progression of Hypertensive Heart Disease Based on Network Pharmacology and Experimental Pharmacology
